L-leucine biosynthesis in Buchnera aphidicola subsp. Rhopalosiphum padi

Class: Amino-acid biosynthesis

Sub-pathway: L-leucine from 3-methyl-2-oxobutanoate
Step 1 of 4: 2-isopropylmalate synthase, gene leuA, UniProt P48571, EC 2.3.3.13
  3-methyl-2-oxobutanoate + acetyl-CoA + H2O = (2S)-2-isopropylmalate + CoA + H(+) [RHEA:21524]
  Cofactors: Mn(2+)
  Location: Cytoplasm
  Function: Catalyzes the condensation of the acetyl group of acetyl-CoA with 3-methyl-2-oxobutanoate (2-ketoisovalerate) to form 3-carboxy-3-hydroxy-4-methylpentanoate (2-isopropylmalate).
  Evidence for the pathway: by sequence model
Step 2 of 4: 3-isopropylmalate dehydratase large subunit, gene leuC, UniProt P48573, EC 4.2.1.33
  (2R,3S)-3-isopropylmalate = (2S)-2-isopropylmalate [RHEA:32287]
  Cofactors: [4Fe-4S] cluster
  Function: Catalyzes the isomerization between 2-isopropylmalate and 3-isopropylmalate, via the formation of 2-isopropylmaleate.
  Evidence for the pathway: by sequence model
Step 2 of 4: 3-isopropylmalate dehydratase small subunit, gene leuD, UniProt P48574, EC 4.2.1.33
  (2R,3S)-3-isopropylmalate = (2S)-2-isopropylmalate [RHEA:32287]
Step 3 of 4: 3-isopropylmalate dehydrogenase, gene leuB, UniProt P48572, EC 1.1.1.85
  (2R,3S)-3-isopropylmalate + NAD(+) = 4-methyl-2-oxopentanoate + CO2 + NADH [RHEA:32271]
  Cofactors: Mg(2+), Mn(2+)
  Location: Cytoplasm
  Function: Catalyzes the oxidation of 3-carboxy-2-hydroxy-4-methylpentanoate (3-isopropylmalate) to 3-carboxy-4-methyl-2-oxopentanoate. The product decarboxylates to 4-methyl-2 oxopentanoate (By similarity).
